A lipid-related gene of Arabidopsis thaliana (LIPID MAPS Proteome Database).

GO function: phosphatidic acid binding (IDA); phosphatidylinositol phosphate phosphatase activity (IDA); protein tyrosine phosphatase activity (IEA); protein tyrosine/serine/threonine phosphatase activity (IEA)
GO process: peptidyl-tyrosine dephosphorylation (IDA); phosphatidylinositol dephosphorylation (IDA)
GO component: cytosol (IDA)
Domains: C2 domain; Dual specificity phosphatase, catalytic domain; Protein-tyrosine phosphatase, active site; Protein-tyrosine phosphatase-like; Tensin phosphatase, C2 domain; Tensin phosphatase, lipid phosphatase domain

The entry described above is PEN2, phosphatase PTEN2 (Arabidopsis thaliana).